Possible Homo sapiens genes, matched automatically to the figure's text: TANK, MMP1, HSPA4, CD40, PLCB2, CD14, TNFSF10, LBP, CYCS, TLR2, ABCA1, CXCL2, FAS, CHUK, APAF1, TP53, LSS, JAK2, KRAS, HRAS, CREB1, CYP27B1, MSMO1, TNF, GFPT1, SREBF1, OGA, PTPN11, PTEN, PRKCI, CRK, HK2, SHC4, RHOG

Caption: Lipid Metabolism Regulatory Network Revealed by Multi-Omics Data Analysis. The figure presents a lipid metabolism regulatory network constructed through the integration of proteomic, transcriptomic, and metabolomic data. The nodes in the network diagram represent categories, including genes, proteins, metabolites, and pathways, while edges denote the interactions or regulatory relationships between these molecules. The color of the nodes indicates the biological functions in which the molecules are involved
Paper: Multi-omics reveals the mechanism of Trimethylamine N-oxide derived from gut microbiota inducing liver fatty of dairy cows. Chenlei Li, et al. BMC Genomics. 2025;26(NA). PMC11702196, F7
Pathway figure: Lipid Metabolism Regulatory Network Revealed by Multi-Omics Data Analysis
